UMP biosynthesis via de novo pathway in Listeria monocytogenes serotype 4b (strain CLIP80459)

Class: Pyrimidine metabolism

Sub-pathway: (S)-dihydroorotate from bicarbonate
Step 1 of 3: Carbamoyl phosphate synthase large chain, gene carB (Lm4b_01851), UniProt C1KWD4, EC 6.3.4.16, 6.3.5.5
  hydrogencarbonate + L-glutamine + 2 ATP + H2O = carbamoyl phosphate + L-glutamate + 2 ADP + phosphate + 2 H(+) [RHEA:18633]
  hydrogencarbonate + NH4(+) + 2 ATP = carbamoyl phosphate + 2 ADP + phosphate + 2 H(+) [RHEA:18029]
  Cofactors: Mg(2+), Mn(2+)
  Function: Large subunit of the glutamine-dependent carbamoyl phosphate synthetase (CPSase). CPSase catalyzes the formation of carbamoyl phosphate from the ammonia moiety of glutamine, carbonate, and phosphate donated by ATP, constituting the first step of 2 biosynthetic pathways, one leading to arginine and/or urea and the other to pyrimidine nucleotides. The large subunit (synthetase) binds the substrates ammonia (free or transferred from glutamine from the small subunit), hydrogencarbonate and ATP and carries out an ATP-coupled ligase reaction, activating hydrogencarbonate by forming carboxy phosphate which reacts with ammonia to form carbamoyl phosphate.
  Evidence for the pathway: by sequence model
Step 2 of 3: Aspartate carbamoyltransferase catalytic subunit, gene pyrB (Lm4b_01854), UniProt C1KWD7, EC 2.1.3.2
  carbamoyl phosphate + L-aspartate = N-carbamoyl-L-aspartate + phosphate + H(+) [RHEA:20013]
  Evidence for the pathway: by sequence model
Step 3 of 3: Dihydroorotase, gene pyrC (Lm4b_01853), UniProt C1KWD6, EC 3.5.2.3
  (S)-dihydroorotate + H2O = N-carbamoyl-L-aspartate + H(+) [RHEA:24296]
  Cofactors: Zn(2+)
  Evidence for the pathway: by sequence model

Sub-pathway: orotate from (S)-dihydroorotate (NAD(+) route)
Step 1 of 1: Dihydroorotate dehydrogenase B (NAD(+)), catalytic subunit, gene pyrD (Lm4b_01849), UniProt C1KWD2, EC 1.3.1.14
  (S)-dihydroorotate + NAD(+) = orotate + NADH + H(+) [RHEA:13513]
  Cofactors: FMN
  Location: Cytoplasm
  Function: Catalyzes the conversion of dihydroorotate to orotate with NAD(+) as electron acceptor.
Step 1 of 1: Dihydroorotate dehydrogenase B (NAD(+)), electron transfer subunit, gene pyrK (Lm4b_01850), UniProt C1KWD3
  Cofactors: [2Fe-2S] cluster, FAD
  Function: Responsible for channeling the electrons from the oxidation of dihydroorotate from the FMN redox center in the PyrD type B subunit to the ultimate electron acceptor NAD(+).
  Evidence for the pathway: by sequence model

Sub-pathway: UMP from orotate
Step 2 of 2: Orotidine 5'-phosphate decarboxylase, gene pyrF (Lm4b_01848), UniProt C1KWD1, EC 4.1.1.23
  orotidine 5'-phosphate + H(+) = UMP + CO2 [RHEA:11596]
  Evidence for the pathway: by sequence model
